Reaction: UDP-N-acetyl-D-galactosamine + [Protein]-L-serine <=> UDP + Tn antigen
KEGG reaction R05907

Equation
UDP-N-acetyl-D-galactosamine + [Protein]-L-serine <=> UDP + Tn antigen

Compounds
- [Protein]-L-serine (C02189, C4H6N2O3R2)

Pathways
- Mucin type O-glycan biosynthesis (map00512)
- Other types of O-glycan biosynthesis (map00514)
- Metabolic pathways (map01100)

Modules
- O-glycan biosynthesis, mucin type core (M00056)

Enzymes
- polypeptide N-acetylgalactosaminyltransferase (EC 2.4.1.41)

Orthologs
- polypeptide N-acetylgalactosaminyltransferase (GALNT, K00710): human POC1B-GALNT4, GALNT6, GALNT5, GALNT13, GALNT15, GALNTL5, GALNT1, GALNT2, GALNT3, GALNT8, GALNT18, GALNTL6, GALNT9, GALNT7, GALNT10, GALNT16, GALNT11, GALNT17, GALNT14, GALNT12, GALNT4

Cross-references
- RHEA: 23959
